Phenylalanine and tyrosine metabolism

Organism: Neospora caninum Liverpool
Source: Library of Apicomplexan Metabolic Pathways (LAMP)

Phenylalanine is an essential amino acid for all apicomplexans, which needs to be salvaged from host. Like humans, Toxoplasma gondii has the ability to convert phenylalanine to tyrosine [1] as it possesses two nearly identical isoforms of aromatic amino acid hydroxylase. These enzymes can catalyse hydroxylation of both phenylalanine and tyrosine with higher substrate specificity for tyrosine. This suggests their role in the synthesis of both tyrosine and L-DOPA. The hydroxylation of tyrosine to L-DOPA is the rate-limiting step in dopamine biosynthesis and this might have been the cause of behavioural changes in T. gondii infected humans and animals [2]. A recent study also demonstrated the increase in dopamine levels by several folds in T. gondii infected dopaminergic cells and the positive correlation between number of infected cells and dopamine levels [3]. It is also suggested that this may play a role in cyst wall formation and increased reactive oxygen species in host [2]. The orthologs for the two aromatic amino acid hydroxylases in T. gondii are also present in Neospora caninum genome. Plasmodium, Theileria and Cryptosporidium species do not have this enzyme and are auxotrophic for tyrosine [1]. All other enzymes present in Plasmodium falciparum phenylalanine and tyrosine metabolism pathway are also present in T. gondii and N. caninum. The main enzymes are aspartate transaminase and aromatic amino acid transaminase which convert phenylalanine and tyrosine into phenylpyruvate and hydroxy-phenylpyruvate respectively. These reactions also produce glutamate. The enzymes which catalyse degradation of phenylpyruvates are missing in N. caninum, T. gondii and P. falciparum genomes.
List of genes annotated as tRNA-Phe in N. caninum genome
List of genes annotated as tRNA-Tyr in N. caninum genome

Sources and fates of metabolites:
- substrate Phenylalanine, from Host
- product L-DOPA, used in Host
- substrate Tetrahydrobiopterin, from Folate biosynthesis
- product Dihydrobiopterin, used in Folate biosynthesis
- substrate 2-oxoglutarate, from Pyruvate metabolism, Tricarboxylic acid (TCA) cycle
- product L-Glutamate, used in Glutamate metabolism
- substrate Phenylpyruvate, from Host?
- substrate 2-Hydroxy-3-(4-hydroxyphenyl)propenoate, from Host?

Enzymes:
- Aromatic amino acid hydroxylase (Phenylalanine 4-hydroxylase/Tyrosine 3-hydroxylase); EC Number: 1.14.16.1; 1.14.16.2; Gene id: NCLIV_069650
- Aromatic amino acid hydroxylase (Phenylalanine 4-hydroxylase/Tyrosine 3-hydroxylase); EC Number: 1.14.16.1; 1.14.16.2; Gene id: NCLIV_069680
- Leucyl, phenylalanine-tRNA-protein transferase; EC Number: 2.3.2.6; Gene id: NCLIV_022350
- Aspartate transaminase; EC Number: 2.6.1.1; Gene id: NCLIV_064760
- Aromatic-amino-acid transaminase; EC Number: 2.6.1.57; Gene id: NCLIV_049590
- 4a-hydroxytetrahydrobiopterin dehydratase; EC Number: 4.2.1.96; Gene id: NCLIV_046820
- Phenylpyruvate tautomerase; EC Number: 5.3.2.1; Gene id: NCLIV_042400
- Tyrosine-tRNA ligase; EC Number: 6.1.1.1; Gene id: NCLIV_034220
- Tyrosine-tRNA ligase; EC Number: 6.1.1.1; Gene id: NCLIV_066920
- Phenylalanine-tRNA ligase; EC Number: 6.1.1.20; Gene id: NCLIV_012080
- Phenylalanine-tRNA ligase; EC Number: 6.1.1.20; Gene id: NCLIV_042270
- Phenylalanine-tRNA ligase; EC Number: 6.1.1.20; Gene id: NCLIV_053190
- other listed genes: NC_LIV_tRNA_020008, NC_LIV_tRNA_070005, NC_LIV_tRNA_130003
- other listed genes: NC_LIV_tRNA_110004, NC_LIV_tRNA_110005, NC_LIV_tRNA_140024
